An enzyme

## Reaction
precorrin-6B + NADP+ = precorrin-6A + NADPH + H+

## Reactions in KEGG
Precorrin 6Y + NADP+ <=> Precorrin 6X + NADPH + H+ (R05150)

## Substrates
precorrin 6B; NADP+

## Products
precorrin 6A; NADPH; H+

## Pathways
Porphyrin metabolism (map00860)
Metabolic pathways (map01100)

This enzyme is precorrin-6A reductase.
EC 1.3.1.54
Class: Oxidoreductases > Acting on the CH-CH group of donors > With NAD+ or NADP+ as acceptor
Systematic name: precorrin-6B:NADP+ oxidoreductase
Also called: precorrin-6X reductase; precorrin-6Y:NADP+ oxidoreductase; CobK

## Comment
The enzyme, which participates in the aerobic (late cobalt insertion) pathway of adenosylcobalamin biosynthesis, catalyses the reduction of the double bond between C-18 and C-19 of precorrin-6A. See EC 1.3.1.106, cobalt-precorrin-6A reductase, for the corresponding enzyme that participates in the anaerobic cobalamin biosynthesis pathway.

## Orthologs
precorrin-6A/cobalt-precorrin-6A reductase (cobK-cbiJ, K05895)

## History
EC 1.3.1.54 created 1999, modified 2004

## References
Blanche F et al. Precorrin-6x reductase from Pseudomonas denitrificans: purification and characterization of the enzyme and identification of the structural gene. J Bacteriol 174:1036-42 (1992) PMID:1732193
Warren MJ et al. The biosynthesis of adenosylcobalamin (vitamin B12). Nat Prod Rep 19:390-412 (2002) PMID:12195810
